Rutacridone
KEGG compound C10738

[Properties]
* Formula: C19H17NO3
* Exact mass: 307.1208
* Mol weight: 307.34

[Reactions]
* 1,3-Dihydroxy-N-methylacridone <=> Rutacridone (R08472)

[Pathways]
* Biosynthesis of various alkaloids (map00996)
* Biosynthesis of alkaloids derived from shikimate pathway (map01063)
* Biosynthesis of secondary metabolites (map01110)

[Classification]
* Phytochemical compounds > Alkaloids > Alkaloids derived from tryptophan and anthranilic acid > Acridone alkaloids
* Secondary metabolites in pathway maps [br08011.html] > Biosynthetic pathways and modules of secondary metabolites

[Cross-references]
* CAS: 17948-33-3
* PubChem: 12921
* KNApSAcK: C00002196
* NIKKAJI: J146.949E
